Text mining of the figure suggests these Homo sapiens genes: FSHR, CASP8, FADD, FASLG, FAS, BID, CASP9, CASP3, BAX, BCL2L11

Caption: Schematic model of granulosa cells undergoing apoptosis. Cell survival signals such as FSH, IGF, estradiol, and IL-6 decline. As a result, FOXO is dephosphorylated and transferred into the nucleus, where it transactivates proapoptotic factors, FASLG and BCL2L11. Death ligand receptors (FASLG-FAS and TRAIL-DR4) expressed on the cellular membrane increase. Subsequent activation of intracellular signaling (FADD, CASP8, and CASP3) induces DNA fragmentation. CASP8 also stimulates the mitochondrial apoptotic pathway by inducing BID, BAX, Cyt c release, APAF1, and CASP9. From Matsuda et al. Follicular growth and atresia in mammalian ovaries: regulation by survival and death of granulosa cells. J Reprod Dev 2012; 58(1): 44–50
Paper: A review of the physiology behind letrozole applications in infertility: are current protocols optimal?. Bruce I. Rose, et al. J Assist Reprod Genet. 2020 Sep;37(9):2093-2104. PMC7492298, F6
Pathway figure: Granulosa cells undergoing apoptosis
